BACE1
Organism: Homo sapiens
Protein name: Beta-secretase 1

Ligands in cell-cell communication lists:
APP (Amyloid-beta precursor protein): listed by NicheNet v2
FURIN (Furin): listed by NicheNet v2